pectin degradation locus of Ruminiclostridium papyrosolvens (PUL0086)

Experimentally studied polysaccharide utilization locus (dbCAN-PUL).
Substrate: pectin
Direction: degradation
Organism: Ruminiclostridium papyrosolvens
Genome: ACXX02000002.1, 63554-69417
Loci: cpap_3318-3320 
Evidence: label-free quantitative proteomics, functional enrichment analysis, enzyme activity assay
PMID: 31338125
CAZyme families: CE8,PL10_1,PL11
Paper: Secretomic analyses of Ruminiclostridium papyrosolvens reveal its enzymatic basis for lignocellulose degradation. 31338125, Biotechnol Biofuels. 2019 Jul 15;12:183. doi: 10.1186/s13068-019-1522-8. eCollection 2019.

BACKGROUND: Efficient biotechnological conversion of lignocellulosic biomass to valuable products, such as transportation biofuels, is ecologically attractive, yet requires substantially improved mechanistic understanding and optimization to become economically feasible. Cellulolytic clostridia, such as Ruminiclostridium papyrosolvens (previously Clostridium papyrosolvens), produce a wide variety of carbohydrate-active enzymes (CAZymes) including extracellular multienzyme complexes-cellulosomes with different specificities for enhanced cellulosic biomass degradation. Identification of the secretory components, especially CAZymes, during bacterial growth on lignocellulose and their influence on bacterial catalytic capabilities provide insight into construction of potent cellulase systems of cell factories tuned or optimized for the targeted substrate by matching the type and abundance of enzymes and corresponding transporters. RESULTS: In this study, we firstly predicted a total of 174 putative CAZymes from the genome of R. papyrosolvens, including 74 cellulosomal components. To explore profile of secreted proteins involved in lignocellulose degradation, we compared the secretomes of R. papyrosolvens grown on different substrates using label-free quantitative proteomics. CAZymes, extracellular solute-binding proteins (SBPs) of transport systems and proteins involved in spore formation were enriched in the secretome of corn stover for lignocellulose degradation. Furthermore, compared with free CAZymes, complex CAZymes (cellulosomal components) had larger fluctuations in variety and abundance of enzymes among four carbon sources. In particular, cellulosomal proteins encoded by the cip-cel operon and the xyl-doc gene cluster had the highest abundance with corn stover as substrate. Analysis of differential expression of CAZymes revealed a substrate-dependent secretion pattern of CAZymes, which was consistent with their catalytic activity from each secretome determined on different cellulosic substrates. The results suggest that the expression of CAZymes is regulated by the type of substrate in the growth medium. CONCLUSIONS: In the present study, our results demonstrated the complexity of the lignocellulose degradation systems of R. papyrosolvens and showed the potency of its biomass degradation activity. Differential proteomic analyses and activity assays of CAZymes secreted by R. papyrosolvens suggested a distinct environment-sensing strategy for cellulose utilization in which R. papyrosolvens modulated the composition of the CAZymes, especially cellulosome, according to the degradation state of its natural substrate.

Genes in order:

Cpap_3318, 1-1677 (+): CAZyme, PL10_1
Cpap_3319, 1697-3361 (+): CAZyme, CE8
Cpap_3320, 3393-5864 (+): CAZyme, PL11